SynGO synapse annotation of Ywhae
Organism: Rattus norvegicus
Type: Gene Ontology causal activity model
Rationale: From Results section: "Consistent with the results from yeast two-hybrid interaction assay, we found that NR2C, but not NR2A and NR2B, coimmunoprecipitated with 14-3-33ε (Figure 1D), demonstrating that NR2C is a specific binding partner for 14-3-33ε in vivo." "Surface expression of NR2C WT was dramatically decreased upon cotransfection with 14-3-33ε dn (Figure 4), indicating that the interaction between NR2C and 14-3-3ε is required for NR2C trafficking. In addition, surface expression of NR2C S1096A was much less than that of NR2C WT when 14-3-33ε was coexpressed and was further reduced upon coexpression with 14-3-33ε dn (Figure 4), suggesting that S1096 is not the sole molecular determinant in 14-3-33-regulated NR2C trafficking.". Experimental description: From fig 1d: Adult rat cerebella were solubilized, and 14-3-33ε was immunoprecipitated from lysates with anti-14-3-33 antibodies or IgG antibodies as a control. From fig 4: Cerebellar granule cells were cotransfected with NR2C containing an extracellular GFP protein tag (GFP-NR2C) or GFP-NR2C S1096A and Myc-14-3-33 WT or Myc-14-3-33ε dn.

Annotated activities:
1. activity of Ywhae [cell-based assay, confocal microscopy, direct assay, immunodetection assay, pharmacological assay: PMID 19477150]
   part of: regulation of postsynaptic membrane neurotransmitter receptor levels (occurs in glutamatergic synapse (part of cerebellum)) [PMID 19477150]

Gene products: Ywhae